# MAPK8 (mitogen-activated protein kinase 8)

Organism: Rattus norvegicus
Source: Phospho.ELM

Substrates and sites (1):
- H3f3b (H3.3 histone B): S29 KQLATKAARKSAPSTGGVKKP; PMID 11278789
